Text mining of the figure suggests these Homo sapiens genes: SMAD3, SMAD2, SMAD4, MTOR, ATM, CDK4, CDK6, CDK2
Text mining of the figure suggests these Mus musculus genes: Smad3, Smad2, Smad4, Mtor, Atm, Cdk4, Cdk6, Cdk2

Caption: Dysregulation of mTOR and TGF-β/SMAD signaling in the cellular senescence of PH. Normal cells (left) maintain balanced signaling of the mTOR and TGF-β/SMAD pathways. Senescent cells (right) exhibit DNA damage response activation (ATM/CHK2/p53/p21), permanent cell cycle arrest, mTOR dysregulation, and SASP formation, establishing feedback loops that promote neighboring cell senescence and tissue dysfunction. AKT: Protein kinase B; ATM: Ataxia telangiectasia mutated; CHK2: Checkpoint kinase 2; CDK2: Cyclin-dependent kinase 2; CDK4/6: Cyclin-dependent kinase 4/6; DSB: Double-strand break; G1: Gap 1 phase; G2: Gap 2 phase; M: Mitotic phase; mTOR: Mammalian target of rapamycin; P: Phosphorylation; PI3K: Phosphatidylinositol 3-kinase; PH: Pulmonary hypertension; RB: Retinoblastoma protein; ROS: Reactive oxygen species; RTK: Receptor tyrosine kinase; S: Synthesis phase; SARA: Smad anchor for receptor activation; SASP: Senescence-associated secretory phenotype; SMAD2/3/4: Small mothers against decapentaplegic homolog 2/3/4; TGF-β: Transforming growth factor-β. Created with BioRender.com
Paper: Aging and lung diseases: Unraveling mechanisms and therapeutic targets. Yanan Zhou, et al. Chin Med J Pulm Crit Care Med. 2025 Dec;3(4). PMC12805403, F3
Pathway figure: Dysregulation of mTOR and TGFB/SMAD signaling in the cellular senescence of PH
